Pathway figure: Possible mechanisms underlying modulation of TLR-induced DC activation by MARCO
Paper: Is the scavenger receptor MARCO a new immune checkpoint?. Mohamed S Arredouani. Oncoimmunology. 2014;3(10):e955709. PMC4292731, Figure 1
Candidate Homo sapiens genes, from OCR of the figure and alias matching: TLR9, TLR5, TGFBR2, MARCO, TLR4, TGFBR1, TLR8, TLR1, TLR2, TLR3, TLR7, TLR10, PTPN11, NFKB1, TLR6, TGFBR3

Caption: Possible mechanisms underlying modulation of TLR-induced DC activation by MARCO. Alternative scenarios by which MARCO may mediate dendritic cell (DC) activation via Toll-like receptor (TLR) signaling: MARCO receptor interacts with TLRs expressed on the cell surface; MARCO binds ligands and brings them in close proximity to TLRs; MARCO shuttles ligands from the surface to the endosome to elicit TLR3, 7/8 and 9 signaling; MARCO recruits Src-homology 2 domain (SH2)-containing (SHP-2) and induces inhibition of phosphatidylinositol-4,5-bisphosphate 3-kinase (PI3K) and other downstream signaling events; MARCO expression results in modulation of tumor growth factor β) receptor (TGFβ) /SMAD pathway; MARCO-induced effect on gene expression results in morphologic changes that affect cell migration; MARCO-induced signals affect the DC inflammatory signature, subsequently impacting T-cell responses to their cognate antigens.
